Compound: 3alpha,7alpha,12alpha,26-Tetrahydroxy-5beta-cholestane
KEGG compound C05446
Also called: 5beta-Cholestane-3alpha,7alpha,12alpha,26-tetraol; 5beta-Cholestane-3alpha,7alpha,12alpha,26-tetrol

## Properties
- Formula: C27H48O4
- Exact mass: 436.3553
- Mol weight: 436.67

## Reactions
- 3alpha,7alpha,12alpha,26-Tetrahydroxy-5beta-cholestane + Oxygen + 2 H+ + 2 Reduced adrenal ferredoxin <=> 3alpha,7alpha,12alpha-Trihydroxy-5beta-cholestan-26-al + 2 H2O + 2 Oxidized adrenal ferredoxin (R03507, EC 1.14.15.15)
- 3alpha,7alpha,12alpha-Trihydroxy-5beta-cholestane + Oxygen + 2 H+ + 2 Reduced adrenal ferredoxin <=> 3alpha,7alpha,12alpha,26-Tetrahydroxy-5beta-cholestane + H2O + 2 Oxidized adrenal ferredoxin (R04807, EC 1.14.15.15)
- 3alpha,7alpha,12alpha,26-Tetrahydroxy-5beta-cholestane <=> 5beta-Cyprinolsulfate (R04808)
- 3alpha,7alpha,12alpha,26-Tetrahydroxy-5beta-cholestane <=> 3alpha,7alpha,12alpha-Trihydroxy-5beta-cholestan-26-al (R08759, EC 1.14.15.15)

## Pathways
- Primary bile acid biosynthesis (map00120)
- Metabolic pathways (map01100)

## Modules
- Bile acid biosynthesis, cholesterol => cholate/chenodeoxycholate (M00104)

## Classification
- Lipids > ST  Sterol lipids > ST04 Bile acids and derivatives > ST0403 C27 bile acids, alcohols, and derivatives

## Cross-references
- CAS: 862-53-3
- PubChem: 7808
- ChEBI: 17278
- LIPIDMAPS: LMST04030014
- J-GLOBAL: J1.513.287F
